beta-N-acetylhexosaminidase
EC 3.2.1.52
Class: Hydrolases > Glycosylases > Glycosidases, i.e. enzymes that hydrolyse O- and S-glycosyl compounds
Systematic name: beta-N-acetyl-D-hexosaminide N-acetylhexosaminohydrolase
Also called: hexosaminidase; beta-acetylaminodeoxyhexosidase; N-acetyl-beta-D-hexosaminidase; N-acetyl-beta-hexosaminidase; beta-hexosaminidase; beta-acetylhexosaminidinase; beta-D-N-acetylhexosaminidase; beta-N-acetyl-D-hexosaminidase; beta-N-acetylglucosaminidase; hexosaminidase A; N-acetylhexosaminidase; beta-D-hexosaminidase; NAHase

## Reaction
- Hydrolysis of terminal non-reducing N-acetyl-D-hexosamine residues in N-acetyl-beta-D-hexosaminides

## Reactions in KEGG
- Chitobiose + H2O <=> 2 N-Acetyl-D-glucosamine (R00022)
- GA2 + H2O <=> Lactosylceramide + N-Acetyl-D-galactosamine (R03492)
- alpha-D-Galactosyl-(1->4)-beta-D-galactosyl-(1->4)-beta-D-glucosyl-(1<->1)-ceramide + N-Acetyl-D-galactosamine <=> Globoside + H2O (R04184)
- N-Acetyl-D-galactosaminyl-(N-acetylneuraminyl)-D-galactosyl-D-glucosylceramide + H2O <=> GM3 + N-Acetyl-D-galactosamine (R04586)
- H2O + Globoside <=> N-Acetyl-D-galactosamine + Globotriaosylceramide (R05963)
- GA2 + H2O <=> Lactosylceramide + N-Acetyl-D-galactosamine (R06001)
- GM2 + H2O <=> GM3 + N-Acetyl-D-galactosamine (R06004)
- Chitobiose + H2O <=> 2 N-Acetyl-D-glucosamine (R06141)
- G13074 + H2O <=> G01391 + N-Acetyl-D-glucosamine (R07809)
- G13073 + H2O <=> G01391 + N-Acetyl-D-glucosamine 6-sulfate (R07810)
- G13057 + H2O <=> N-Acetyl-D-glucosamine + G13058 (R09323)
- G00711 + H2O <=> G10008 + N-Acetyl-D-glucosamine (R10831)
- G13056 + H2O <=> N-Acetyl-D-glucosamine + G10665 (R11316)
- G05477 + H2O <=> G10920 + N-Acetyl-D-glucosamine (R11317)
- Gangliotriaosylceramide-II3 sulfate + H2O <=> Lactosylceramide sulfate + N-Acetyl-D-galactosamine (R12963)

## Pathways
- Other glycan degradation (map00511)
- Various types of N-glycan biosynthesis (map00513)
- Amino sugar and nucleotide sugar metabolism (map00520)
- Glycosaminoglycan degradation (map00531)
- Sphingolipid metabolism (map00600)
- Glycosphingolipid biosynthesis - globo and isoglobo series (map00603)
- Glycosphingolipid biosynthesis - ganglio series (map00604)
- Metabolic pathways (map01100)

## Comment
- Acts on N-acetylglucosides and N-acetylgalactosides.

## Orthologs
- beta-hexosaminidase Fdl (FDL, K20730)
- beta-N-acetylhexosaminidase (nagZ, K01207): E. coli nagZ
- hexosaminidase (HEXA_B, K12373): human HEXA, HEXB; Arabidopsis HEXO2, HEXO3, HEXO1
- hexosaminidase (HEX, K14459): human HEXD

## History
- EC 3.2.1.52 created 1972 (EC 3.2.1.30 created 1961, incorporated 1992 [EC 3.2.1.29 created 1961, incorporated 1972])

## References
- Cabezas JA. Some comments on the type references of the official nomenclature (IUB) for beta-N-acetylglucosaminidase, beta-N-acetylhexosaminidase and beta-N-acetylgalactosaminidase. Biochem J 261:1059-60 (1989) PMID:2529847
- Calvo P et al. Purification and properties of beta-N-acetylhexosaminidase from the mollusc Helicella ericetorum Muller. Biochem J 175:743-50 (1978) PMID:33660
- Frohwein YZ and Gatt S. Isolation of beta-N-acetylhexosaminidase, beta-N-acetylglucosaminidase, and beta-N-acetylgalactosaminidase from calf brain. Biochemistry 6:2775-82 (1967) PMID:6055190
- Li SC and Li YT. Studies on the glycosidases of jack bean meal. 3. Crystallization and properties of beta-N-acetylhexosaminidase. J Biol Chem 245:5153-60 (1970) PMID:5506280
